L-homocysteine biosynthesis in Roseobacter denitrificans (strain ATCC 33942 / OCh 114) (Erythrobacter sp. (strain OCh 114)) (Roseobacter denitrificans)

Class: Amino-acid biosynthesis

Sub-pathway: L-homocysteine from S-adenosyl-L-homocysteine
Step 1 of 1: Adenosylhomocysteinase, gene ahcY (RD1_0465), UniProt Q9ZNA5, EC 3.13.2.1
  S-adenosyl-L-homocysteine + H2O = L-homocysteine + adenosine [RHEA:21708]
  Cofactors: NAD(+)
  Location: Cytoplasm
  Evidence for the pathway: by sequence model
